Organism: Bacillus mycoides (strain KBAB4) (Bacillus weihenstephanensis)

Sub-pathway: GMP from XMP (L-Gln route)
Step 1 of 1: GMP synthase [glutamine-hydrolyzing], gene guaA (BcerKBAB4_0247), UniProt A9VQG9, EC 6.3.5.2
  XMP + L-glutamine + ATP + H2O = GMP + L-glutamate + AMP + diphosphate + 2 H(+) [RHEA:11680]
  Evidence for the pathway: by sequence model

Pathway: GMP biosynthesis (purine metabolism) in Bacillus mycoides (strain KBAB4) (Bacillus weihenstephanensis).
